Pathway figure: The ternary complex model
Paper: Hallucinogens and Serotonin 5-HT2A Receptor-Mediated Signaling Pathways. Juan F. López-Giménez, et al. Curr Top Behav Neurosci. ;36:45-73. PMC5756147, F3

Caption: The ternary complex model. According to this model, the receptor in its inactive state (R) undergoes a conformational transition, which leads to the formation of an active state (R*). This active state in turn interacts with heterotrimeric G proteins (G). Note that according to this model, the relative degree of activation of each effector pathway by the tested agonists must be the same
